Organism: Homo sapiens

Regulation collected from pathway and interaction resources:
- F11 (Coagulation factor XI) acts on [this gene product] [Cellinker; PMID 19286885]
- F12 (Coagulation factor XII) activates [this gene product] [Cellinker, Wang; PMID 19286885]
- F2 (Prothrombin) activates [this gene product] [CellTalkDB, EMBRACE, Fantom5, Ramilowski2015, STRING, Wang, connectomeDB2020, iTALK; PMID 2207326]
- THBS1 (Thrombospondin-1) acts on [this gene product] [Cellinker; PMID 19286885]
- VWF (von Willebrand factor) activates [this gene product] [Cellinker, Wang; PMID 9268316]
- Signalling regulators without a cited paper, each acts on [this gene product]: LTF [EMBRACE, Fantom5, STRING, iTALK]
- FLI1 (Friend leukemia integration 1 transcription factor) induces transcription of [this gene product] [ExTRI, NTNU.Curated, RegNetwork, SIGNOR, TRED, TRRUST, DoRothEA confidence A; PMID 10194443, 12556498, 12724402, 15466856]
- GATA1 (Erythroid transcription factor) induces transcription of [this gene product] [ExTRI, NTNU.Curated, SIGNOR, TRRUST, DoRothEA confidence D; PMID 11418466, 12724402, 15466856, 20564185]
- ETS1 (Protein C-ets-1) induces transcription of [this gene product] [ExTRI, GEREDB, NTNU.Curated, PAZAR, RegNetwork, TFactS, TRED, DoRothEA confidence A; PMID 10194443, 11504709, 15466856]
- Binding partners, no direction known: CRK [DOMINO, SPIKE; PMID 17474147]; GP1BA [HINT, HPRD, IntAct, Lit-BM-17, Wang; PMID 1730602, 18674540, 2436691, 29187380, 18789323]; GP1BB [HPRD, Wang; PMID 12036872]

Intercellular roles and location: adhesion, cell adhesion, cell surface, intracellular, matrix adhesion, plasma membrane, plasma membrane transmembrane, receptor, transmembrane, transmembrane predicted

Target: GP9
Identifier: P14770
Protein name: Platelet glycoprotein IX